Pathway figure: The steroid biosynthesis pathway involved Adiol and T
Paper: Δ5-Androstenediol is a natural hormone with androgenic activity in human prostate cancer cells. Hiroshi Miyamoto, et al. Proc Natl Acad Sci U S A. 1998 Sep 15;95(19):11083-11088. PMC21599, Figure 1

Caption: The steroid biosynthesis pathway involved Adiol and T. 3β-HSD, 3β-hydroxysteroid dehydrogenase.
